Organism: Homo sapiens
Source: DisGeNet, disease

Members (3):
1. MFRP, PRSS56, TMEM98

Category: Cryptophthalmos